Crygs (MGI:MGI:1298216)
Organism: Mus musculus
Type: Gene Ontology causal activity model

Annotated activities:
- Crygs acts causally upstream of or within morphogenesis of an epithelium [mutant phenotype: PMID 12079281]
- Crygs acts causally upstream of or within lens development in camera-type eye (results in development of lens) [mutant phenotype: PMID 8034315]
- Crygs acts causally upstream of or within lens development in camera-type eye [mutant phenotype: PMID 6877261]
- Crygs has structural constituent of eye lens [mutant phenotype: PMID 12079281]